Regulated entity: UBE2D2
Type: protein
Organism: Homo sapiens
Identifier: P62837
Protein name: Ubiquitin-conjugating enzyme E2 D2

Curated causal relations that act on it:
- PEX2 (Peroxisome biogenesis factor 2) up-regulates the activity of UBE2D2 by binding.
  Evidence (PMID 19687296; in vitro): Here we report on the identification of the protein-ubiquitin ligases that are responsible for the ubiquitination of the peroxisomal protein import receptor Pex5. It is demonstrated that each of the three RING peroxins Pex2, Pex10, and Pex12 exhibits ubiquitin-protein isopeptide ligase activity. Our results show that Pex2 mediates the Ubc4-dependent polyubiquitination whereas Pex12 facilitates the Pex4-dependent monoubiquitination of Pex5.While polyubiquitinated Pex5 is degraded by the proteasome, monoubiquitinated Pex5 is destined for a new round of the receptor cycle.
- Ub:E1 (UBA1 substrate) (complex: UBA1, Ubiquitin) up-regulates the activity of UBE2D2 by ubiquitination.
  Evidence (PMID 34199813; Homo sapiens): The ubiquitination process is mediated sequentially by three classes of enzymes consisting of a Ub-activating enzyme E1, a Ub-conjugating enzyme E2, and a Ub ligase E3. Ub is first activated by E1 in an adenosine 5′-triphosphate (ATP)-dependent manner t
- Ub:E1 (UBA6 substrate) (complex: UBA6, Ubiquitin) up-regulates the activity of UBE2D2 by ubiquitination.
  Evidence (PMID 34199813; Homo sapiens): The ubiquitination process is mediated sequentially by three classes of enzymes consisting of a Ub-activating enzyme E1, a Ub-conjugating enzyme E2, and a Ub ligase E3. Ub is first activated by E1 in an adenosine 5′-triphosphate (ATP)-dependent manner t